# conserved hypothetical protein (PA2650); also called ybaJ

Organism: Pseudomonas aeruginosa PAO1
Location: Cytoplasmic
General function: metabolic process
Specific function: methyltransferase activity